Reaction: alpha-D-glucose 6-phosphate (MNXM1105855) + keto-D-fructose (MNXM1363863) = Maltulose 6'-phosphate (MNXM168284) + H2O (WATER)
Not balanced or not checked.
Compounds:
- alpha-D-glucose 6-phosphate (MNXM1105855; chebi:58225), C6H11O9P, charge -2, SMILES O=P([O-])([O-])OC[C@H]1O[C@H](O)[C@H](O)[C@@H](O)[C@@H]1O
- keto-D-fructose (MNXM1363863; chebi:48095), C6H12O6, charge 0, SMILES O=C(CO)[C@@H](O)[C@H](O)[C@H](O)CO
- Maltulose 6'-phosphate (MNXM168284; sabiorkM:28462)
- H2O (WATER; mnx:WATER), H2O, charge 0, SMILES [H]O[H]

The same reaction in each source database:
- SABIO-RK: H2O + Maltulose 6'-phosphate = alpha-D-Glucose 6-phosphate + D-Fructose

Names: maltose-6'-phosphate glucosidase
EC numbers: 3.2.1.122 (maltose-6'-phosphate glucosidase)
Source identifiers: SABIO-RK 13159
MetaNetX MNXR131799
